Pathway: betaine biosynthesis via choline pathway
Organism: Pisum sativum (Garden pea) (Lathyrus oleraceus)

Class: Amine and polyamine biosynthesis

Sub-pathway: betaine from betaine aldehyde
Step 1 of 1: Aminoaldehyde dehydrogenase 1, peroxisomal, gene AMADH1, UniProt Q8VWZ1, EC 1.2.1.-, 1.2.1.19, 1.2.1.54
  3-aminopropanal + NAD(+) + H2O => beta-alanine + NADH + 2 H(+) [RHEA:30695] PMID:20026072
  4-aminobutanal + NAD(+) + H2O => 4-aminobutanoate + NADH + 2 H(+) [RHEA:19105] PMID:20026072
  4-guanidinobutanal + NAD(+) + H2O => 4-guanidinobutanoate + NADH + 2 H(+) [RHEA:14381] PMID:20026072
  Location: Peroxisome
  Evidence for the pathway: curator inference
Step 1 of 1: Aminoaldehyde dehydrogenase 2, peroxisomal, gene AMADH2, UniProt Q93YB2, EC 1.2.1.-, 1.2.1.19, 1.2.1.54
  3-aminopropanal + NAD(+) + H2O => beta-alanine + NADH + 2 H(+) [RHEA:30695] PMID:20026072, PMID:21740525
  4-aminobutanal + NAD(+) + H2O => 4-aminobutanoate + NADH + 2 H(+) [RHEA:19105] PMID:20026072, PMID:21740525
  4-guanidinobutanal + NAD(+) + H2O => 4-guanidinobutanoate + NADH + 2 H(+) [RHEA:14381] PMID:20026072
  Location: Peroxisome
  Function: Dehydrogenase that catalyzes the oxidation of several aminoaldehydes (PubMed:20026072). Metabolizes and detoxifies aldehyde products of polyamine degradation to non-toxic amino acids (Probable). Catalyzes the oxidation of 3-aminopropanal to beta-alanine (PubMed:20026072, PubMed:21740525, Ref.1). Catalyzes the oxidation of 4-aminobutanal to 4-aminobutanoate (PubMed:20026072, PubMed:21740525). Catalyzes the oxidation of 4-guanidinobutanal to 4-guanidinobutanoate (PubMed:20026072).
  Evidence for the pathway: curator inference
